Organism: Escherichia coli K-12 MG1655
Source: RegulonDB 14.5
Location: 2549646-2551216, reverse strand
Promoter sequences: the transcription start is the capital letter

Genes in order:
1. yfeY (b2432): DUF1131 domain-containing lipoprotein YfeY
2. yfeX (b2431): porphyrinogen peroxidase

Transcription units:
- yfeY, yfeX, from promoter yfeYp (sigma24), start -27 from yfeY, sequence gcttgtttttatgaagtaaaagaataacggcactttttggtgaatttgcactccaagcaaCgttattgaataaccaaagga. Weak evidence, PMID 16336047.

Operon: yfeYX
